Reaction: ATP:erythritol 1-phosphotransferase
KEGG reaction R11536

Equation
ATP + Erythritol <=> ADP + D-Erythritol 1-phosphate

Compounds
ATP (C00002, C10H16N5O13P3)
ADP (C00008, C10H15N5O10P2)
Erythritol (C00503, C4H10O4)
D-Erythritol 1-phosphate (C21294, C4H11O7P)

Substrate-product pairs
Erythritol / D-Erythritol 1-phosphate (RC00017)

Enzymes
erythritol kinase (D-erythritol 1-phosphate-forming) (EC 2.7.1.215)

Orthologs
erythritol kinase (D-erythritol 1-phosphate-forming) (eryA, K00862)
